BioModels MODEL1909050002: Ribba2018 - Mathematical Model of Tumor Uptake for Immunocytokine-Based Cancer Immunotherapy

Publication: PMID 29463551, doi:10.1158/1078-0432.CCR-17-2953
Annotated as: NCIT:C141459

This is a model developed to predict concentrations of cergutuzumab amunaleukin (CEA-IL2v) after various systemic dosing intensities.

Compartments: compartment (size 1)

Species
- A_1_b: initial 8
- C_4_T: initial 0

Reactions
1. A_1_b_Formation: (nothing) => A_1_b
   modifier: C_4_T
   rate = compartment * Function_for_A_1_b_Formation(xi, P, R_Cap, R_K_grogh, K_D, Ag_e, C_4_T, V, epsilon, A_1_b)
2. A_1_b_Clearance: A_1_b => (nothing)
   rate = compartment * k_clear_u * A_1_b
3. C_4_T_Formation: (nothing) => C_4_T
   modifier: A_1_b (raises the rate)
   rate = compartment * Function_for_C_4_T_Formation(xi, P, R_Cap, R_K_grogh, A_1_b, V, K_D, Ag_e, C_4_T, epsilon)
4. C_4_T_Elimination: C_4_T => (nothing)
   rate = compartment * Function_for_C_4_T_Elimination(k_e, C_4_T, Ag_e, K_D)

Rules and equations
- Ag_e = ModelValue_1 / ModelValue_2

Functions
- Function_for_C_4_T_Elimination(k_e, C_4_T, Ag_e, K_D) = k_e * C_4_T * Ag_e / (Ag_e + K_D)
- Function_for_C_4_T_Formation(xi, P, R_Cap, R_K_grogh, A_1_b, V, K_D, Ag_e, C_4_T, epsilon) = xi * 2 * P * R_Cap / R_K_grogh^2 * (A_1_b / V - K_D / (Ag_e + K_D) * C_4_T / epsilon)
- Function_for_A_1_b_Formation(xi, P, R_Cap, R_K_grogh, K_D, Ag_e, C_4_T, V, epsilon, A_1_b) = xi * 2 * P * R_Cap / R_K_grogh^2 * (K_D / (Ag_e + K_D) * C_4_T * V / epsilon - A_1_b)

Parameters
Ag = 150; epsilon = 0.25; P = 5e-06; R_Cap = 8; R_K_grogh = 75; K_D = 4e-08; k_clear_u = 0.02; V = 3.58; xi = 0.082; k_e = 0.002; ModelValue_1 (Initial for Ag) = 150; ModelValue_2 (Initial for epsilon) = 0.25

Initial assignments
- ModelValue_1 = Ag
- ModelValue_2 = epsilon